MNXR134304: L-Glutamate:histamine ligase

Reaction: diphosphate (MNXM11) + H(+) (MNXM1) + N(alpha)-gamma-L-glutamylhistamine (MNXM5829) + AMP (MNXM728294) = ATP (MNXM3) + histamine (MNXM635) + L-glutamate (MNXM741173)
Mass and charge balanced.
EC numbers: 6.3.2.18 (gamma-glutamylhistamine synthase)

The same reaction in each source database:
- ModelSEED rxn01553 (L-Glutamate:histamine ligase): ATP + L-Glutamate + Histamine = PPi + AMP + H+ + N(alpha)-gamma-L-Glutamylhistamine
